Pathway figure: Gonadotropin regulation by pulsatile GnRH: signaling and gene expression
Paper: Gonadotropin regulation by pulsatile GnRH: signaling and gene expression. George A. Stamatiades, et al. Mol Cell Endocrinol. ;463:131-141. PMC5812824, F2
Automatic matches of the figure's words to Homo sapiens gene names (unchecked): FSHB, GNRHR, CAT, SKIL, FOS

Caption: High and low GnRH pulse frequencies stimulate different signaling pathways that mediate the synthesis of transcription factors and repressors controlling Fshb transcription. A) At a high GnRH pulse frequency, the GnRHR preferentially couples to Gαq/11 proteins, activating the PKC/MAPK pathway. This pathway stimulates ICER expression and synthesis. ICER attenuates GnRH stimulation of Fshb expression by antagonizing the binding of CREB to the Fshb CRE-AP1 site. SKIL and TGIF1 are also induced at high GnRH pulse frequencies and also bind to the Fshb gene promoter to prevent any potential action of cFos and cJun. B) At a low GnRH pulse frequency, the GnRHR preferentially couples to Gαs protein, activating the cAMP/PKA/CREB pathway (indicated by bold arrows). The phosphorylated CREB protein binds to the homologous CRE-AP1 site of the Fshb promoter and recruits the histone acetyltransferase CREB-binding protein (CBP), stimulating Fshb transcription. PKC/MAPK and Calcineurin/NFAT pathways are also activated, but to a lesser extent. They contribute to induction of Fshb transcription by stimulating cFos and cJun expression.
